Transcriptome Analysis of Induced Pluripotent Stem Cells and Neuronal Progenitor Cells, Derived from Discordant Monozygotic Twins with Parkinson’s Disease
Transcriptome Analysis of Induced Pluripotent Stem Cells and Neuronal Progenitor Cells, Derived from Discordant Monozygotic Twins with Parkinson’s Disease. Ivan N. Vlasov, et al. Cells. 2021 Dec;10(12):3478. PMC8700621, F1

DEG IPSC interaction with neurons, neural stem cells, PD and biological processes, identified using key words “neurodegeneration”, “transport”, “vesicular”, “mitochondria”, “lysosome”, “oxidative stress”, “apoptosis” and “autophagy” according to Pathway Studio data. Genes, overexpressed in IPSC derived from twins with PD, as compared to IPSC derived from healthy twins are highlighted red. Genes, underexpressed in IPSC derived from twins with PD, as compared to IPSC derived from healthy twins are highlighted green.

Candidate Homo sapiens genes, from OCR of the figure and alias matching: DDX43, BLNK, NR2F2, P2RY12
